Relevant polymerization reactions in the humification process
Driving forces of the humification process in composting: from a microbial perspective. Jun Wang, et al. Appl Environ Microbiol. 2026 Apr;92(4). PMC13101535, F1

Relevant polymerization reactions in the humification process. This diagram outlines the key polymerization reactions involved in humification, integrating the four prevailing theories: (i) the lignin-protein theory, (ii) polyphenol self-condensation, (iii) the polyphenol-protein pathway, and (iv) the Maillard reaction. The process is presented in three sections: precursors (top), reaction mechanisms (center), and a structural model of the resulting humic substances (HS) (bottom). Precursors (top): Representative substrates derived from the degradation of organic matter include amino acids, reducing sugars, lignin decomposition products, long-chain fatty acids, particulate debris (various residues), and polyphenols. Reaction mechanisms (center): the left panel, focusing on functional group polymerization, illustrates the lignin-protein theory, polyphenol-protein pathway, and Maillard reaction using representative general formulas. The right panel, depicting free radical oxidative coupling, shows how phenolic compounds are transformed into PFRs, such as phenoxyl and semiquinone radicals, through electron transfer reactions. These unstable radicals subsequently undergo oxidative coupling with various precursors or metabolic byproducts to form the core skeleton of HS. Final HS structure (bottom): the proposed structure demonstrates the chemical feasibility of combining these pathways. Components are color-coded to indicate their biological or reaction origin: blue for Schiff bases, green for ether bonds, gray for Amadori products, pink for oxidative coupling compounds, and orange for ester bonds
